unm_t32233 (ZFIN:ZDB-GENE-121114-3)
Organism: Danio rerio
Type: Gene Ontology causal activity model

Annotated activities:
- ZDB-GENE-121114-3 acts causally upstream of or within lens morphogenesis in camera-type eye [mutant phenotype: PMID 21079775]